Candidate Homo sapiens genes, from OCR of the figure and alias matching: HRAS, MAPK9, MYB, PTK2B, NRAS, MAPK8, MYC, FOS, KRAS, MAPK11, MAPK3, MAPK12, MAPK14, MYBL2, MAPK13, MAPK1, MAPK10

Caption: Mitogen-activated protein kinase (MAPK) intracellular signalling pathway. After binding of growth hormone (epidermal growth factor, platelet-derived growth factor, fibroblast growth factor-2, insulin-like growth factor-1) to its tyrosine kinase receptor, the receptor becomes activated as a protein tyrosine kinase (PTK). PTK undergoes autophosphorylation at multiple tyrosine residues, which interacts with signalling proteins, in turn activating Ras, a low molecular weight G-protein. Ras leads to activation of MAPK through protein kinase cascade. Thereafter, MAPK induces the transcription of proto-oncogenes (c-fos, c-myc, c-myb, b-myb, ras)
Paper: The cell cycle: A critical therapeutic target to prevent vascular proliferative disease. Thierry Charron, et al. Can J Cardiol. 2006 Feb;22(Suppl B):41B-55B. PMC2780832, Figure 3)
Pathway figure: Mitogen-activated protein kinase (MAPK) intracellular signalling pathway
